Curated chemical-gene interactions, Comparative Toxicogenomics Database (part 4 of 6)
Organism: Mus musculus

- [the compound co-treated with Arsenicum Album-200] affects alkaline phosphatase activity, in Spleen (PMID 17718811)
- [the compound co-treated with Arsenicum Album-200] results in decreased alkaline phosphatase activity, in Liver (PMID 17718811)
- the compound results in increased alkaline phosphatase activity, in Serum (PMID 35088608)
- baicalin inhibits the reaction [the compound results in increased alkaline phosphatase activity], in Serum (PMID 35088608)
- [the compound results in increased positive regulation of protein phosphorylation] which results in increased AMP-activated protein kinase activity, in Muscle Fibers, Skeletal, Cell Line (PMID 32184170)
- the compound results in decreased angiogenesis, in Endothelial Cells (PMID 31421153)
- FOXO3 protein affects the reaction [the compound results in decreased angiogenesis], in Endothelial Cells (PMID 31421153)
- the compound results in increased apoptotic chromosome condensation, in Cerebral Cortex, Neurons (PMID 30225639)
- the compound results in increased apoptotic chromosome condensation, in Cerebellum, Purkinje Cells (PMID 30032600)
- the compound results in increased apoptotic DNA fragmentation, in B-Lymphocytes, Cell Line, Tumor (PMID 15761769, 9734658)
- 18alpha,20beta-hydroxy-11-oxo-norolean-12-en-3beta-yl-2-O-beta-D-glucopyranurosyl-alpha-D-glucopyranosiduronate magnesium tetrahydrate inhibits the reaction [the compound results in increased apoptotic process], in Kidney (PMID 35317438)
- 18alpha,20beta-hydroxy-11-oxo-norolean-12-en-3beta-yl-2-O-beta-D-glucopyranurosyl-alpha-D-glucopyranosiduronate magnesium tetrahydrate inhibits the reaction [the compound results in increased apoptotic process], in Liver (PMID 33846815)
- Acetylcysteine inhibits the reaction [the compound results in increased apoptotic process], in Neurons, Cell Line, Tumor (PMID 24157283)
- the compound results in increased apoptotic process, in Brain, Neurons, Cell Line, Tumor (PMID 11299786)
- the compound results in increased apoptotic process, in Bone Marrow Cells (PMID 9716575)
- the compound results in increased apoptotic process, in T-Lymphocytes, Cell Line, Tumor (PMID 12513834)
- the compound results in increased apoptotic process, in B-Lymphocytes, Cell Line, Tumor (PMID 15761769, 9734658)
- the compound results in increased apoptotic process, in Embryo, Mammalian, Fibroblasts (PMID 16818652, 9716575)
- the compound results in increased apoptotic process, in Neurons, Cell Line, Tumor (PMID 24157283)
- the compound results in increased apoptotic process, in Myocytes, Cardiac, Cell Line (PMID 24801902)
- the compound results in increased apoptotic process, in Lung, Macrophages (PMID 27461142)
- the compound results in increased apoptotic process, in Lung, Neutrophils (PMID 27461142)
- the compound results in increased apoptotic process, in Fibroblasts, Cells, Cultured (PMID 20408844)
- the compound results in increased apoptotic process, in Embryo, Mammalian, Stem Cells, Cell Line (PMID 29767511)
- the compound results in increased apoptotic process, in Liver (PMID 33846815, 35088608)
- the compound results in increased apoptotic process, in Kidney (PMID 35317438)
- the compound results in increased apoptotic process, in Myocytes, Cardiac (PMID 36707890)
- the compound results in increased apoptotic process, in Spermatogonia, Cell Line, Transformed (PMID 31846860)
- the compound results in increased apoptotic process, in Myocytes, Cardiac, Cells, Cultured (PMID 35676786, 36707890)
- the compound results in increased apoptotic process, in Myocardium (PMID 34333357, 35676786)
- ATF4 protein affects the reaction [the compound results in increased apoptotic process], in Lung, Macrophages (PMID 27461142)
- ATF4 protein affects the reaction [the compound results in increased apoptotic process], in Lung, Neutrophils (PMID 27461142)
- baicalin inhibits the reaction [the compound results in increased apoptotic process], in Myocardium (PMID 34333357)
- baicalin inhibits the reaction [the compound results in increased apoptotic process], in Liver (PMID 35088608)
- [BAX co-treated with BAK1] affects the reaction [the compound results in increased apoptotic process], in Fibroblasts, Cells, Cultured (PMID 20408844)
- Bortezomib promotes the reaction [the compound results in increased apoptotic process], in Myocytes, Cardiac, Cell Line (PMID 24801902)
- MAP2K3 mutant form promotes the reaction [the compound results in increased apoptotic process], in Embryo, Mammalian, Fibroblasts (PMID 16818652)
- MAP2K6 mutant form promotes the reaction [the compound results in increased apoptotic process], in Embryo, Mammalian, Fibroblasts (PMID 16818652)
- MAPK14 mutant form promotes the reaction [the compound results in increased apoptotic process], in Embryo, Mammalian, Fibroblasts (PMID 16818652)
- MAPK8 mutant form inhibits the reaction [the compound results in increased apoptotic process], in Embryo, Mammalian, Fibroblasts (PMID 16818652)
- MAPK9 mutant form inhibits the reaction [the compound results in increased apoptotic process], in Embryo, Mammalian, Fibroblasts (PMID 16818652)
- MIR34A affects the reaction [the compound results in increased apoptotic process], in Myocytes, Cardiac, Cells, Cultured (PMID 36707890)
- Propranolol inhibits the reaction [the compound results in increased apoptotic process], in Myocytes, Cardiac, Cells, Cultured (PMID 36707890)
- Propranolol inhibits the reaction [the compound results in increased apoptotic process], in Myocytes, Cardiac (PMID 36707890)
- [PTPRC protein alternative form affects the susceptibility to the compound] which affects apoptotic process, in T-Lymphocytes, Cell Line, Tumor (PMID 25410152)
- SB 203580 promotes the reaction [MAPK14 mutant form promotes the reaction [the compound results in increased apoptotic process]], in Embryo, Mammalian, Fibroblasts (PMID 16818652)
- the compound affects arachidonic acid metabolic process, in Liver (PMID 38758479)
- the compound results in decreased arginine biosynthetic process, in Liver (PMID 24091382)
- the compound results in decreased ATP biosynthetic process, in RAW 264.7 Cells (PMID 27461142)
- the compound results in decreased ATP biosynthetic process, in Heart (PMID 29867492)
- the compound results in decreased ATP biosynthetic process, in Myocytes, Cardiac (PMID 29867492)
- salvianolic acid A inhibits the reaction [the compound results in decreased ATP biosynthetic process], in Myocytes, Cardiac (PMID 29867492)
- the compound results in increased autolysosome, in Liver (PMID 30237538)
- Taurine inhibits the reaction [the compound results in increased autolysosome], in Liver (PMID 30237538)
- the compound results in increased autophagosome, in Liver (PMID 30237538)
- Taurine inhibits the reaction [the compound results in increased autophagosome], in Liver (PMID 30237538)
- the compound results in increased autophagosome assembly, in Hypothalamus (PMID 32112876)
- the compound results in increased autophagosome assembly, in Pituitary Gland (PMID 32112876)
- the compound results in increased autophagosome assembly, in Testis (PMID 32112876)
- the compound results in increased autophagosome assembly, in Spermatogonia, Cell Line, Transformed (PMID 31846860)
- the compound results in increased autophagosome assembly, in Ovary (PMID 32781346)
- the compound results in increased autophagosome assembly, in RAW 264.7 Cells (PMID 33462182)
- the compound results in increased autophagosome-lysosome fusion, in RAW 264.7 Cells (PMID 33462182)
- the compound results in increased autophagosome organization, in Cerebellum, Axons (PMID 30032600)
- the compound results in increased autophagosome organization, in Lung (PMID 30237564)
- the compound results in increased autophagy, in Islets of Langerhans (PMID 29111283)
- the compound results in increased autophagy, in Hypothalamus (PMID 32112876)
- the compound results in increased autophagy, in Pituitary Gland (PMID 32112876)
- the compound results in increased autophagy, in Testis (PMID 32112876)
- the compound results in increased autophagy, in Spermatogonia, Cell Line, Transformed (PMID 31846860)
- the compound results in increased autophagy, in Ovary (PMID 32781346)
- the compound affects bile acid metabolic process, in Spermatogonia, Cell Line, Transformed (PMID 31846860)
- [the compound affects bile acid metabolic process] which results in decreased abundance of 3,7,12-trihydroxycoprostanic acid, in Spermatogonia, Cell Line, Transformed (PMID 31846860)
- the compound results in decreased carnitine biosynthetic process, in Liver (PMID 24091382)
- the compound promotes the reaction [1,2-Dimethylhydrazine results in increased cell death], in Colon (PMID 30090573)
- the compound results in increased cell death, in T-Lymphocytes, Cell Line, Tumor (PMID 25410152)
- the compound results in increased cell death, in Jurkat Cells (PMID 25410152)
- the compound results in increased cell differentiation, in Embryo, Mammalian, Stem Cells, Cell Line (PMID 29767511)
- the compound results in decreased cell growth, in Embryo, Mammalian, Fibroblasts (PMID 30093655)
- PIN1 protein affects the reaction [the compound results in decreased cell growth], in Embryo, Mammalian, Fibroblasts (PMID 30093655)
- 2-(2-amino-3-methoxyphenyl)-4H-1-benzopyran-4-one inhibits the reaction [the compound results in decreased cell population proliferation], in Neurons, Cell Line, Tumor (PMID 24157283)
- Acetylcysteine inhibits the reaction [the compound results in decreased cell population proliferation], in Neurons, Cell Line, Tumor (PMID 24157283)
- the compound inhibits the reaction [Methylcholanthrene results in increased cell population proliferation] (PMID 10626785)
- the compound results in decreased cell population proliferation, in Brain, Neurons, Cell Line, Tumor (PMID 11299786)
- the compound results in decreased cell population proliferation, in Embryo, Mammalian, Fibroblasts (PMID 16818652, 9716575)
- the compound results in decreased cell population proliferation, in Bone Marrow Cells (PMID 9716575)
- the compound results in decreased cell population proliferation, in Neurons, Cell Line, Tumor (PMID 24157283)
- the compound results in decreased cell population proliferation, in Blood, Myeloid Cells, Cell Line (PMID 12933582)
- the compound results in decreased cell population proliferation, in Bone Marrow, Cell Line, Transformed (PMID 12135670)
- the compound results in decreased cell population proliferation, in Plasma Cells, Cell Line, Tumor (PMID 10850458)
- the compound results in decreased cell population proliferation, in Prefrontal Cortex (PMID 26114099)
- the compound results in decreased cell population proliferation, in Embryo, Mammalian, Stem Cells, Cell Line (PMID 29767511)
- the compound results in increased cell population proliferation, in Intestines, Goblet Cells (PMID 36473683)
- Butyrates inhibits the reaction [the compound results in increased cell population proliferation], in Intestines, Goblet Cells (PMID 36473683)
- MAP2K3 mutant form promotes the reaction [the compound results in decreased cell population proliferation], in Embryo, Mammalian, Fibroblasts (PMID 16818652)
- MAP2K6 mutant form promotes the reaction [the compound results in decreased cell population proliferation], in Embryo, Mammalian, Fibroblasts (PMID 16818652)
- pyrazolanthrone inhibits the reaction [the compound results in decreased cell population proliferation], in Neurons, Cell Line, Tumor (PMID 24157283)
- [Reserpine co-treated with the compound] results in decreased cell population proliferation, in Prefrontal Cortex (PMID 26114099)
- the compound affects cell redox homeostasis, in Liver (PMID 25815309)
- [the compound affects cell redox homeostasis] which results in decreased abundance of Antioxidants, in Liver (PMID 25815309)
- Lutein inhibits the reaction [the compound affects cell redox homeostasis], in Liver (PMID 25815309)
- Lutein inhibits the reaction [[the compound affects cell redox homeostasis] which results in decreased abundance of Antioxidants], in Liver (PMID 25815309)
- [the compound co-treated with Cisplatin] results in decreased cellular metabolic process, in Ascitic Fluid, Tumor Cells, Cultured (PMID 31149761)
- the compound results in decreased cellular metabolic process, in Ascitic Fluid, Tumor Cells, Cultured (PMID 31149761)
- the compound results in decreased cellular metabolic process, in Spermatogonia, Cell Line, Transformed (PMID 31846860)
- the compound results in decreased cellular metabolic process, in Myocytes, Cardiac, Cells, Cultured (PMID 36707890)
- MIR34A affects the reaction [the compound results in decreased cellular metabolic process], in Myocytes, Cardiac, Cells, Cultured (PMID 36707890)
- the compound results in decreased cellular respiration, in Spermatogonia, Cell Line, Transformed, Mitochondria (PMID 31846860)
- the compound results in increased cellular senescence, in Embryo, Mammalian, Fibroblasts, Cell Line, Transformed (PMID 36801614)
- [the compound results in increased cellular senescence] which results in increased activity of GLB1 protein, in Embryo, Mammalian, Fibroblasts, Cell Line, Transformed (PMID 36801614)
- the compound affects cerebellar Purkinje cell differentiation, in Cerebellum (PMID 30032600)
- the compound results in increased cGAS/STING signaling pathway, in Liver, Cell Line, Tumor (PMID 38684648)
- the compound affects cholesterol metabolic process, in Spermatogonia, Cell Line, Transformed (PMID 31846860)
- the compound affects the reaction [[[APOE protein affects the susceptibility to Dietary Fats] which affects cholesterol metabolic process] which affects the abundance of Cholesterol], in Serum (PMID 38237221)
- the compound results in increased choline biosynthetic process, in Liver (PMID 24091382)
- the compound affects the reaction [[APOE protein affects the susceptibility to Dietary Fats] which affects collagen biosynthetic process], in Aorta (PMID 38237221)
- the compound inhibits the reaction [Bleomycin results in increased collagen biosynthetic process], in Lung (PMID 24762191)
- 18alpha,20beta-hydroxy-11-oxo-norolean-12-en-3beta-yl-2-O-beta-D-glucopyranurosyl-alpha-D-glucopyranosiduronate magnesium tetrahydrate inhibits the reaction [the compound results in increased creatine kinase activity], in Serum (PMID 33603344)
- the compound results in increased creatine kinase activity, in Serum (PMID 33603344, 34333357)
- baicalin inhibits the reaction [the compound results in increased creatine kinase activity], in Serum (PMID 34333357)
- the compound results in increased cysteine biosynthetic process, in Liver (PMID 24091382)
- 18alpha,20beta-hydroxy-11-oxo-norolean-12-en-3beta-yl-2-O-beta-D-glucopyranurosyl-alpha-D-glucopyranosiduronate magnesium tetrahydrate inhibits the reaction [the compound results in increased detection of oxidative stress], in Kidney (PMID 35317438)
- 18alpha,20beta-hydroxy-11-oxo-norolean-12-en-3beta-yl-2-O-beta-D-glucopyranurosyl-alpha-D-glucopyranosiduronate magnesium tetrahydrate inhibits the reaction [the compound results in increased detection of oxidative stress], in Serum (PMID 35317438)
- 18alpha,20beta-hydroxy-11-oxo-norolean-12-en-3beta-yl-2-O-beta-D-glucopyranurosyl-alpha-D-glucopyranosiduronate magnesium tetrahydrate inhibits the reaction [[the compound results in increased detection of oxidative stress] which results in decreased abundance of Glutathione], in Kidney (PMID 35317438)
- 18alpha,20beta-hydroxy-11-oxo-norolean-12-en-3beta-yl-2-O-beta-D-glucopyranurosyl-alpha-D-glucopyranosiduronate magnesium tetrahydrate inhibits the reaction [[the compound results in increased detection of oxidative stress] which results in decreased abundance of Glutathione], in Serum (PMID 35317438)
- 18alpha,20beta-hydroxy-11-oxo-norolean-12-en-3beta-yl-2-O-beta-D-glucopyranurosyl-alpha-D-glucopyranosiduronate magnesium tetrahydrate inhibits the reaction [[the compound results in increased detection of oxidative stress] which results in increased abundance of Malondialdehyde], in Serum (PMID 33846815, 35317438)
- 18alpha,20beta-hydroxy-11-oxo-norolean-12-en-3beta-yl-2-O-beta-D-glucopyranurosyl-alpha-D-glucopyranosiduronate magnesium tetrahydrate inhibits the reaction [[the compound results in increased detection of oxidative stress] which results in increased abundance of Malondialdehyde], in Kidney (PMID 35317438)
- [the compound results in increased abundance of arsenite] which results in increased detection of oxidative stress, in Intestine, Small (PMID 36791901)
- [the compound results in increased abundance of arsenite] which results in increased detection of oxidative stress, in Intestine, Large (PMID 36791901)
- [[the compound results in increased abundance of arsenite] which results in increased detection of oxidative stress] which results in decreased abundance of Glutathione, in Intestine, Small (PMID 36791901)
- [[the compound results in increased abundance of arsenite] which results in increased detection of oxidative stress] which results in decreased abundance of Glutathione, in Intestine, Large (PMID 36791901)
- the compound results in increased detection of oxidative stress, in Kidney (PMID 35317438)
- the compound results in increased detection of oxidative stress, in Serum (PMID 33846815, 35088608, 35317438)
- [the compound results in increased detection of oxidative stress] which results in decreased abundance of Glutathione, in Kidney (PMID 35317438)
- [the compound results in increased detection of oxidative stress] which results in decreased abundance of Glutathione, in Serum (PMID 35088608, 35317438)
- [the compound results in increased detection of oxidative stress] which results in decreased superoxide dismutase activity, in Serum (PMID 35088608)
- [the compound results in increased detection of oxidative stress] which results in increased abundance of Malondialdehyde, in Serum (PMID 33846815, 35088608, 35317438)
- [the compound results in increased detection of oxidative stress] which results in increased abundance of Malondialdehyde, in Kidney (PMID 35317438)
- baicalin inhibits the reaction [[the compound results in increased detection of oxidative stress] which results in decreased abundance of Glutathione], in Serum (PMID 35088608)
- baicalin inhibits the reaction [[the compound results in increased detection of oxidative stress] which results in decreased superoxide dismutase activity], in Serum (PMID 35088608)
- baicalin inhibits the reaction [[the compound results in increased detection of oxidative stress] which results in increased abundance of Malondialdehyde], in Serum (PMID 35088608)
- the compound results in decreased dopamine biosynthetic process, in Cerebrum (PMID 23518225)
- the compound results in decreased dopamine biosynthetic process, in Cerebellum (PMID 23518225)
- the compound results in decreased dopamine biosynthetic process from tyrosine, in Cerebrum (PMID 23392890)
- the compound results in decreased dopamine biosynthetic process from tyrosine, in Cerebellum (PMID 23392890)
- [the compound results in decreased dopamine biosynthetic process from tyrosine] which results in decreased abundance of Dopamine, in Cerebrum (PMID 23392890)
- [the compound results in decreased dopamine biosynthetic process from tyrosine] which results in decreased abundance of Dopamine, in Cerebellum (PMID 23392890)
- Taurine inhibits the reaction [the compound results in decreased dopamine biosynthetic process from tyrosine], in Cerebrum (PMID 23392890)
- Taurine inhibits the reaction [the compound results in decreased dopamine biosynthetic process from tyrosine], in Cerebellum (PMID 23392890)
- Taurine inhibits the reaction [[the compound results in decreased dopamine biosynthetic process from tyrosine] which results in decreased abundance of Dopamine], in Cerebrum (PMID 23392890)
- Taurine inhibits the reaction [[the compound results in decreased dopamine biosynthetic process from tyrosine] which results in decreased abundance of Dopamine], in Cerebellum (PMID 23392890)
- the compound affects endoplasmic reticulum organization, in Islets of Langerhans (PMID 29111283)
- the compound affects estrogen metabolic process, in Brain (PMID 34050381)
- [the compound affects estrogen metabolic process] which results in decreased abundance of Estradiol, in Brain (PMID 34050381)
- the compound results in decreased exploration behavior (PMID 34050381)
- Resveratrol inhibits the reaction [the compound results in decreased exploration behavior] (PMID 34050381)
- the compound results in decreased gluconeogenesis, in Liver (PMID 24091382)
- the compound promotes the reaction [Estrogens deficiency results in decreased glucose homeostasis], in Plasma (PMID 25859628)
- the compound results in decreased glucose homeostasis, in Plasma (PMID 25859628)
- Estradiol inhibits the reaction [the compound promotes the reaction [Estrogens deficiency results in decreased glucose homeostasis]], in Plasma (PMID 25859628)
- the compound results in increased glutamate biosynthetic process, in Liver (PMID 24091382)
- the compound affects the reaction [1,2-Dimethylhydrazine affects glutathione biosynthetic process], in Colon (PMID 30090573)
- the compound results in decreased glutathione biosynthetic process, in Liver (PMID 24091382)
- the compound results in decreased glutathione biosynthetic process, in T-Lymphocytes, Cell Line, Tumor (PMID 25410152)
- the compound results in decreased glutathione biosynthetic process, in Testis (PMID 25966753)
- the compound results in decreased glutathione biosynthetic process, in Lung (PMID 28803342)
- Grape Seed Proanthocyanidins inhibits the reaction [the compound results in decreased glutathione biosynthetic process], in Testis (PMID 25966753)
- Melatonin inhibits the reaction [the compound results in decreased glutathione biosynthetic process], in Lung (PMID 28803342)
- the compound results in decreased glutathione derivative biosynthetic process, in Liver (PMID 25542264)
- the compound results in decreased glutathione derivative biosynthetic process, in Kidney (PMID 25542264)
- beta Carotene inhibits the reaction [the compound results in decreased glutathione derivative biosynthetic process], in Liver (PMID 25542264)
- beta Carotene inhibits the reaction [the compound results in decreased glutathione derivative biosynthetic process], in Kidney (PMID 25542264)
- the compound affects glutathione metabolic process, in Kidney (PMID 25542264)
- the compound affects glutathione metabolic process, in Liver (PMID 25542264, 25815309)
- the compound affects glutathione metabolic process, in Lung (PMID 32683294)
- the compound affects glutathione metabolic process, in Spermatogonia, Cell Line, Transformed (PMID 31846860)
- the compound affects glutathione metabolic process, in Serum (PMID 34333357)
- the compound affects glutathione metabolic process, in Ovary (PMID 32781346)
- [the compound affects glutathione metabolic process] which affects the abundance of Glutathione, in Lung (PMID 32683294)
- [the compound affects glutathione metabolic process] which results in decreased abundance of Glutathione, in Liver (PMID 25542264, 25815309)
- [the compound affects glutathione metabolic process] which results in decreased abundance of Glutathione, in Kidney (PMID 25542264)
- [the compound affects glutathione metabolic process] which results in decreased abundance of Glutathione, in Spermatogonia, Cell Line, Transformed (PMID 31846860)
- [the compound affects glutathione metabolic process] which results in decreased abundance of Glutathione, in Serum (PMID 34333357)
- [the compound affects glutathione metabolic process] which results in decreased abundance of Glutathione, in Ovary (PMID 32781346)
- [the compound affects glutathione metabolic process] which results in increased abundance of Glutathione Disulfide, in Liver (PMID 25542264)
- [the compound affects glutathione metabolic process] which results in increased abundance of Glutathione Disulfide, in Kidney (PMID 25542264)
- [the compound results in increased abundance of arsenite] which affects glutathione metabolic process, in Intestine, Large (PMID 36791901)
- [the compound results in increased abundance of arsenite] which affects glutathione metabolic process, in Intestine, Small (PMID 36791901)
- [[the compound results in increased abundance of arsenite] which affects glutathione metabolic process] which results in decreased abundance of Glutathione, in Intestine, Large (PMID 36791901)
- [[the compound results in increased abundance of arsenite] which affects glutathione metabolic process] which results in decreased abundance of Glutathione, in Intestine, Small (PMID 36791901)
- baicalin inhibits the reaction [[the compound affects glutathione metabolic process] which results in decreased abundance of Glutathione], in Serum (PMID 34333357)
- beta Carotene inhibits the reaction [the compound affects glutathione metabolic process], in Liver (PMID 25542264)
- beta Carotene inhibits the reaction [the compound affects glutathione metabolic process], in Kidney (PMID 25542264)
- beta Carotene inhibits the reaction [[the compound affects glutathione metabolic process] which results in decreased abundance of Glutathione], in Liver (PMID 25542264)
- beta Carotene inhibits the reaction [[the compound affects glutathione metabolic process] which results in decreased abundance of Glutathione], in Kidney (PMID 25542264)
- beta Carotene inhibits the reaction [[the compound affects glutathione metabolic process] which results in increased abundance of Glutathione Disulfide], in Liver (PMID 25542264)
- beta Carotene inhibits the reaction [[the compound affects glutathione metabolic process] which results in increased abundance of Glutathione Disulfide], in Kidney (PMID 25542264)
- Lutein inhibits the reaction [the compound affects glutathione metabolic process], in Liver (PMID 25815309)
- Lutein inhibits the reaction [[the compound affects glutathione metabolic process] which results in decreased abundance of Glutathione], in Liver (PMID 25815309)
- 18alpha,20beta-hydroxy-11-oxo-norolean-12-en-3beta-yl-2-O-beta-D-glucopyranurosyl-alpha-D-glucopyranosiduronate magnesium tetrahydrate inhibits the reaction [the compound results in decreased glutathione peroxidase activity], in Serum (PMID 33603344, 33846815)
- the compound results in decreased glutathione peroxidase activity, in Serum (PMID 33603344, 33846815)
- the compound results in increased glutathione peroxidase activity, in Liver (PMID 31473893)
- the compound results in decreased glyceraldehyde-3-phosphate biosynthetic process, in Liver (PMID 24091382)
- the compound results in decreased glycogen biosynthetic process, in Liver (PMID 30362509)
- Taurine inhibits the reaction [the compound results in decreased glycogen biosynthetic process], in Liver (PMID 30362509)
- the compound results in decreased hexokinase activity, in Membranes (PMID 31149761)
- [Cisplatin co-treated with the compound] results in decreased hexokinase activity, in Membranes (PMID 31149761)
- the compound results in decreased histone H3 acetylation, in Spleen, Leukocytes (PMID 29159556)
- the compound results in decreased histone H4 acetylation, in Spleen, Leukocytes (PMID 29159556)
- the compound results in decreased homocysteine biosynthetic process, in Liver (PMID 24091382)
- the compound affects host-mediated regulation of intestinal microbiota composition, in Feces (PMID 36473683)
- 18alpha,20beta-hydroxy-11-oxo-norolean-12-en-3beta-yl-2-O-beta-D-glucopyranurosyl-alpha-D-glucopyranosiduronate magnesium tetrahydrate inhibits the reaction [the compound results in increased inflammatory response], in Liver (PMID 33846815)
- the compound results in increased inflammatory response, in Liver (PMID 33846815, 35088608)
- the compound results in increased inflammatory response, in Lung (PMID 32683294)
- the compound results in increased inflammatory response, in Nasal Cavity (PMID 37166470)
- baicalin inhibits the reaction [the compound results in increased inflammatory response], in Liver (PMID 35088608)
- 18alpha,20beta-hydroxy-11-oxo-norolean-12-en-3beta-yl-2-O-beta-D-glucopyranurosyl-alpha-D-glucopyranosiduronate magnesium tetrahydrate inhibits the reaction [the compound results in increased lactate dehydrogenase activity], in Serum (PMID 33603344)
- the compound results in increased lactate dehydrogenase activity, in Serum (PMID 29867492, 33603344, 34333357)
- baicalin inhibits the reaction [the compound results in increased lactate dehydrogenase activity], in Serum (PMID 34333357)

Compound: Arsenic Trioxide (MeSH D000077237)
